Pathway figure: Coordinating assembly of a bacterial macromolecular machine
Paper: Coordinating assembly of a bacterial macromolecular machine. Fabienne F. V. Chevance, et al. Nat Rev Microbiol. ;6(6):455-465. PMC5963726, F3

Caption: The flhDC operon, or flagellar master operon, is under the control of numerous global regulatory signals that lead to the expression or inhibition of flagellar gene expression. Induction of the class I flhDC operon (class I on) produces FlhD and FlhC, which form a heteromultimeric complex, FlhD4C2, that acts to direct σ-dependent transcription from class II flagellar promoters and auto-repress flhDC transcription (class I off; class II on). Class II promoters direct the transcription of genes that are necessary for the structure and assembly of the hook–basal body (HBB) substructure. Upon HBB completion, late secretion substrates are exported from the cell and their cognate chaperones are released to regulate gene expression. FliT is an FlhD4C2 factor and prevents both FlhD4C2 auto-repression and the activation of class II promoters. The σ transcription factor directs the transcription of class III promoters, which include the filament structural genes and the genes of the chemosensory pathway (class I on; class II off; and class III on). Activation of class I transcription would re-initiate the flagellar regulon for a new round of flagellar gene expression. As drawn, the FliK and FlhA proteins are meant to reside within the C ring. The stoichiometries of Fluke, FlhA, FlhB, FliO, FliP, FliQ and FliR within the C ring are not known.
